Curated chemical-gene interactions, Comparative Toxicogenomics Database
Organism: Mus musculus

The compound results in decreased expression of mRNA:
- Ace, Agt, Ceacam1, Cebpa, Fabp4, Fasn, Foxc2, Gpd1, Igfbp5, Il4ra, Pfkfb3, Pik3r1, Pparg, Retn, Slc2a4, Snap25, Srebf1 (PMID 21647536)

The compound results in increased expression of mRNA:
- Ccl5, Icam1, Trib3, Vamp2 (PMID 21647536)

The compound results in decreased expression of protein:
- Fabp4, Fasn, Pparg (PMID 21647536)

Effects on cell and tissue processes:
- the compound analog results in increased positive regulation of cell death, in Melanocytes, Cell Line, Tumor (PMID 24287558)
- the compound analog results in increased positive regulation of cell death, in Endothelial Cells, Cell Line (PMID 24287558)
- the compound analog results in increased positive regulation of cell death, in NIH 3T3 Cells (PMID 24287558)

Compound: Hydrazines (MeSH D006834)
